# mono(2-ethylhexyl) phthalate
Type: chemical
Organism: Homo sapiens
Identifier: CHEBI:17243

Targets:
mono(2-ethylhexyl) phthalate (chemical) up-regulates the activity of NR1I2 by chemical activation. PMID 27551952
mono(2-ethylhexyl) phthalate (chemical) up-regulates the activity of OXER1 by chemical activation. PMID 27551952
mono(2-ethylhexyl) phthalate (chemical) up-regulates the activity of PPARA by chemical activation. PMID 16326050, PMID 27551952, PMID 19433246
mono(2-ethylhexyl) phthalate (chemical) up-regulates the activity of PPARD by chemical activation. PMID 27551952, PMID 19433246
mono(2-ethylhexyl) phthalate (chemical) up-regulates the activity of PPARG by chemical activation. PMID 19433246, PMID 16326050, PMID 27551952